fa1 (cpd11430) in ModelSEED biochemistry

formula C14H27O2, charge -1, mass 227.0

Synonyms: Fatty acid (Iso-C14:0)

BiGG fa1

Formed in:
- 10 NADPH + 14 H+ + 5 Malonyl-CoA + Isobutyryl-CoA <=> 4 H2O + 10 NADP + 6 CoA + 5 CO2 + fa1 (rxn05274)
- H2O + Phosphatidylethanolamine <=> 0.065 Palmitate + 0.01 ocdca + 0.06 fa1 + 0.065 fa11 + 0.165 fa3 + 0.075 fa6 + 0.19 hexadecenoate + 0.125 octadecenoate + acyl-glycerophosphoethanolamine + 0.035 Iso-C13:0 + 0.015 heptadecanoate (n-C17:0) + 0.125 heptadecenoate (n-C17:1) + 0.06 pentadecenoate (n-C15:1) + 0.01 pentadecanoate (n-C15:0) (rxn13738)
- H2O + Phosphatidylglycerol <=> 0.065 Palmitate + 0.01 ocdca + 0.06 fa1 + 0.065 fa11 + 0.165 fa3 + 0.075 fa6 + 0.19 hexadecenoate + 0.125 octadecenoate + acyl-glycerophosphoglycerol + 0.035 Iso-C13:0 + 0.015 heptadecanoate (n-C17:0) + 0.125 heptadecenoate (n-C17:1) + 0.06 pentadecenoate (n-C15:1) + 0.01 pentadecanoate (n-C15:0) (rxn13739)
Consumed in:
- ATP + CoA + H+ + fa1 <=> PPi + AMP + fa1coa (rxn05247, EC 6.2.1.3)
- ATP + CoA + H+ + fa1 <=> PPi + AMP + Iso-C14:0 CoA (rxn10404, EC 6.2.1.3)
- Glycerol-3-phosphate + 0.024 Palmitate + 0.116 ocdca + 0.004 Myristic acid + 0.013 fa1 + 0.15 fa11 + 0.35 fa12 + 0.169 fa3 + 0.792 fa4 + 0.033 fa6 + 0.186 Fatty Acid (Anteiso-C19:0) + 0.063 Fatty Acid (C20:0) <=> 0.02 phosphatidate (Saureus) (rxn10872)
- ATP + fa1 + ACP <=> PPi + AMP + Iso-C14:0 ACP (rxn13650, EC 6.2.1.20)